Mlxipl (MLX interacting protein-like)
Mus musculus, TRRUST v2

Content: regulatory links found by sentence-based text mining and checked by hand

Activated targets (5):
- Ins1 (insulin I): PMID 23530060
- Gpam (glycerol-3-phosphate acyltransferase, mitochondrial): PMID 19727214
- Fas (Fas cell surface death receptor): PMID 19727214
- Acaca (acetyl-Coenzyme A carboxylase alpha): PMID 19727214, 15496471
- Scd1 (stearoyl-Coenzyme A desaturase 1): PMID 22546860

Repressed targets (3):
- Gck (glucokinase): PMID 20934404
- Mafa (MAF bZIP transcription factor A): PMID 20934404
- Pdx1 (pancreatic and duodenal homeobox 1): PMID 20934404

Targets reported both ways (1):
- Ins2 (insulin II): PMID 23530060, 20934404

Targets, direction not stated (6):
- Acc (anterior capsular cataract): PMID 15496471
- Fasn (fatty acid synthase): PMID 15496471, 16891625
- Acacb (acetyl-Coenzyme A carboxylase beta): PMID 15496471
- Txnip (thioredoxin interacting protein): PMID 19411249
- Mstn (myostatin): PMID 24451368
- Pklr (pyruvate kinase liver and red blood cell): PMID 15496471
